Pathway: L-methionine biosynthesis via salvage pathway
Organism: Nocardia farcinica (strain IFM 10152)

Class: Amino-acid biosynthesis

Sub-pathway: L-methionine from S-methyl-5-thio-alpha-D-ribose 1-phosphate
Step 1 of 6: Probable bifunctional methylthioribose-1-phosphate isomerase/methylthioribulose-1-phosphate dehydratase, gene mtnAB (NFA_45440), UniProt Q5YQZ6, EC 5.3.1.23, 4.2.1.109
  5-(methylsulfanyl)-alpha-D-ribose 1-phosphate = 5-(methylsulfanyl)-D-ribulose 1-phosphate [RHEA:19989]
  5-(methylsulfanyl)-D-ribulose 1-phosphate = 5-methylsulfanyl-2,3-dioxopentyl phosphate + H2O [RHEA:15549]
  Cofactors: Zn(2+)
Step 2 of 6: Probable bifunctional methylthioribose-1-phosphate isomerase/methylthioribulose-1-phosphate dehydratase, gene mtnAB (NFA_45440), UniProt Q5YQZ6, EC 5.3.1.23, 4.2.1.109
  5-(methylsulfanyl)-alpha-D-ribose 1-phosphate = 5-(methylsulfanyl)-D-ribulose 1-phosphate [RHEA:19989]
  5-(methylsulfanyl)-D-ribulose 1-phosphate = 5-methylsulfanyl-2,3-dioxopentyl phosphate + H2O [RHEA:15549]
  Cofactors: Zn(2+)
  Function: Bifunctional protein that catalyzes the interconversion of methylthioribose-1-phosphate (MTR-1-P) into methylthioribulose-1-phosphate (MTRu-1-P), and the dehydration of methylthioribulose-1-phosphate (MTRu-1-P) into 2,3-diketo-5-methylthiopentyl-1-phosphate (DK-MTP-1-P).
Step 3 of 6: Enolase-phosphatase E1, gene mtnC (NFA_45460), UniProt Q5YQZ4, EC 3.1.3.77
  5-methylsulfanyl-2,3-dioxopentyl phosphate + H2O = 1,2-dihydroxy-5-(methylsulfanyl)pent-1-en-3-one + phosphate [RHEA:21700]
  Cofactors: Mg(2+)
  Function: Bifunctional enzyme that catalyzes the enolization of 2,3-diketo-5-methylthiopentyl-1-phosphate (DK-MTP-1-P) into the intermediate 2-hydroxy-3-keto-5-methylthiopentenyl-1-phosphate (HK-MTPenyl-1-P), which is then dephosphorylated to form the acireductone 1,2-dihydroxy-3-keto-5-methylthiopentene (DHK-MTPene).
  Evidence for the pathway: by sequence model
Step 4 of 6: Enolase-phosphatase E1, gene mtnC (NFA_45460), UniProt Q5YQZ4, EC 3.1.3.77
  5-methylsulfanyl-2,3-dioxopentyl phosphate + H2O = 1,2-dihydroxy-5-(methylsulfanyl)pent-1-en-3-one + phosphate [RHEA:21700]
  Cofactors: Mg(2+)
  Evidence for the pathway: by sequence model
Step 5 of 6: Acireductone dioxygenase 1, gene mtnD1 (NFA_14460), UniProt Q5YZV0, EC 1.13.11.54, 1.13.11.53
  1,2-dihydroxy-5-(methylsulfanyl)pent-1-en-3-one + O2 = 3-(methylsulfanyl)propanoate + CO + formate + 2 H(+) [RHEA:14161]
  1,2-dihydroxy-5-(methylsulfanyl)pent-1-en-3-one + O2 = 4-methylsulfanyl-2-oxobutanoate + formate + 2 H(+) [RHEA:24504]
  Cofactors: Fe(2+), Ni(2+)
  Evidence for the pathway: by sequence model
Step 5 of 6: Acireductone dioxygenase 2, gene mtnD2 (NFA_45450), UniProt Q5YQZ5, EC 1.13.11.54, 1.13.11.53
  1,2-dihydroxy-5-(methylsulfanyl)pent-1-en-3-one + O2 = 3-(methylsulfanyl)propanoate + CO + formate + 2 H(+) [RHEA:14161]
  1,2-dihydroxy-5-(methylsulfanyl)pent-1-en-3-one + O2 = 4-methylsulfanyl-2-oxobutanoate + formate + 2 H(+) [RHEA:24504]
  Cofactors: Fe(2+), Ni(2+)
  Function: Catalyzes 2 different reactions between oxygen and the acireductone 1,2-dihydroxy-3-keto-5-methylthiopentene (DHK-MTPene) depending upon the metal bound in the active site. Fe-containing acireductone dioxygenase (Fe-ARD) produces formate and 2-keto-4-methylthiobutyrate (KMTB), the alpha-ketoacid precursor of methionine in the methionine recycle pathway. Ni-containing acireductone dioxygenase (Ni-ARD) produces methylthiopropionate, carbon monoxide and formate, and does not lie on the methionine recycle pathway.
  Evidence for the pathway: by sequence model
